Ortholog: protocadherin alpha
KEGG ortholog K16493
Symbol: PCDHA

[Pathways]
* Cadherin signaling (map04519)

[Functional classification]
* KEGG Orthology (KO) > Brite Hierarchies > Protein families: genetic information processing > Chromosome and associated proteins
* KEGG Orthology (KO) > Brite Hierarchies > Protein families: signaling and cellular processes > Cell adhesion molecules
* Chromosome and associated proteins > Eukaryotic type > Centrosome formation proteins > Other centrosome associated proteins
* Cell adhesion molecules > Cadherins > Protocadherins

[Genes in model organisms]
* Homo sapiens (human): PCDHAC2, PCDHAC1, PCDHA13, PCDHA12, PCDHA11, PCDHA10, PCDHA8, PCDHA7, PCDHA6, PCDHA5, PCDHA4, PCDHA3, PCDHA2, PCDHA1, PCDHA9
* Mus musculus (house mouse): Pcdha4b, Gm38666, Gm38667, Pcdha1, Pcdha4, Pcdha6, Pcdha7, Pcdha5, Pcdha11, Pcdha10, Pcdha9, Pcdha3, Pcdha12, Pcdha2, Pcdha8, Pcdhac1, Pcdhac2
* Rattus norvegicus (rat): Pcdha4
* Danio rerio (zebrafish): pcdh2a39

[References]
* Katori S et al. Protocadherin-alpha family is required for serotonergic projections to appropriately innervate target brain areas. J Neurosci 29:9137-47 (2009) doi:10.1523/JNEUROSCI.5478-08.2009
* Johnson KJ et al. Protocadherin alpha3 acts at sites distinct from classic cadherins in rat testis and sperm. Biol Reprod 70:303-12 (2004) doi:10.1095/biolreprod.103.021758
